(R)-dihydrocamalexate (cpd41104) in ModelSEED biochemistry

formula C12H9N2O2S, charge -1; SMILES O=C([O-])[C@@H]1CSC(c2c[nH]c3ccccc23)=N1; InChIKey GTTVJFCVXYCPHB-JTQLQIEISA-M

Synonyms: (4R)-2-(1H-indol-3-yl)-4,5-dihydro-1,3-thiazole-4-carboxylate

ChEBI 79200

Formed in:
- O2 + 2-amino-3-{[cyano(1H-indol-3-yl)methyl]sulfanyl}propanoic acid + reduced [NADPH--hemoprotein reductase] <=> 2 H2O + 2 H+ + HCN + (R)-dihydrocamalexate + oxidized [NADPH--hemoprotein reductase] (rxn48619)
Consumed in:
- O2 + (R)-dihydrocamalexate + reduced [NADPH--hemoprotein reductase] <=> 2 H2O + CO2 + 3-thiazol-2'-yl-indole + oxidized [NADPH--hemoprotein reductase] (rxn50319)